Ortholog: cutinase
KEGG ortholog K08095
Symbol: CUT1_2_3
EC: 3.1.1.74
